Candidate Homo sapiens genes, from OCR of the figure and alias matching: HRAS, KRAS, NRAS, SLC5A2, DIAPH1, PCSK9

Caption: (A). Examples of proposed mechanisms of diabetes and CVD. Both endogenous and exogenous forces may converge to increase glucose levels, one consequence of which is the formation nonenzymatically glycated proteins or lipids, called AGEs, or advanced glycation endproducts – factors that have been linked mechanistically to the pathogenesis of CVD. Independently, lipid abnormalities in obesity and diabetes pose independent risk for CVD. Further, these two pathways may converge, as glycation of lipids and lipoproteins has been shown in multiple basic science experiments to regulate factors that aggravate CVD risk. Once ignited, the actions of glucose, AGEs and lipids modulate signaling pathways and factors that regulate gene expression, including microRNAs and lncRNAs. The consequences of these changes in gene expression may be vast, affecting the functions of both vascular cells and immune cells. Indeed, increased “vascular inflammation” occurs in diabetes and leads to the upregulation of factors that augment CVD risk. In addition, long-term epidemiologic studies have underscored that in both T1D and T2D, the effects of hyperglycemia may be long-lived, leading to epigenetic changes that may affect gene expression patterns and CVD risk for many years. Finally, fundamental changes in body mass and reductions in physical activity may portend increased obesity, insulin resistance, and if left unchecked, T2D. (B) Emerging therapeutic strategies in diabetes and metabolic dysfunction to combat CVD. Recent results from CVOTs demonstrated unexpected cardiovascular benefit from the use of newer classes of agents targeting hyperglycemia, namely, the GLP-1 RAs and the SGLT-2 inhibitors. However, the DPP4 inhibitors have not been shown to exert the same degree of benefits in CVD, but may be associated with higher rates of heart failure. Further, some of the members of these classes of agents have been associated with some risks, such as increased mycotic infections, increased retinopathy and risk of amputations, for unclear reasons. For maximally treated with statins subjects or in subjects with statin intolerance, studies have begun to show that the new series of antibodies targeting PCSK9 may exert equivalent benefit in CVD in non-diabetic and diabetic subjects. Recent discoveries on the roles of miRNAs and lncRNAs in diabetic complications in preclinical models may lead to broader testing and use of ASOs and GapmeRs for diabetes and CVD. The recent success of canakinumab, as illustrated in the CANTOS trial, solidified for the first time in a large clinical trial the benefits of targeting inflammation for CVD. In the CANTOS trial, it was shown that diabetic subjects and non-diabetic subjects benefitted from this approach. It is to be noted that there was an increased risk of serious infection in the canakinumab-treated group vs. the placebo. If and how this may affect overall utility for diabetic subjects remains to be determined. In the field of cancer, novel approaches to targeting DNA methylation and histone methylation and acetylation are gaining traction; given the evidence of “metabolic memory” in diabetic complications, such approaches may well soon be tested in diabetes and CVD. Lifestyle interventions, although tantalizing, have long proved to be difficult to achieve and sustain. Recent work has suggested that bariatric surgery may exert possible CVD benefits on account of weight loss, but, as well, to other to-be-elucidated factors (such as changes in gut hormones, as an example). Finally, novel approaches to disease modification, such as antagonism of the RAGE/DIAPH1 signaling pathway, have shown benefit in preclinical models of inflammation and diabetes. Work is ongoing to test these concepts. Note that this review was meant to illustrate but some of recently emerging targets for diabetes and CVD. Given the scope of the epidemics of obesity and diabetes, such efforts are both timely and, potentially, life-saving.
Paper: Diabetes and Cardiovascular Disease: Emerging Therapeutic Approaches. Ann Marie Schmidt. Arterioscler Thromb Vasc Biol. ;39(4):558-568. PMC6532416, Figure 1
Pathway figure: Pathobiological mechanisms and therapeutic targets for diabetes and CVD
